Pathway: coenzyme A biosynthesis
Organism: Caldicellulosiruptor saccharolyticus (strain ATCC 43494 / DSM 8903 / Tp8T 6331)

Class: Cofactor biosynthesis

Sub-pathway: CoA from (R)-pantothenate
Step 4 of 5: Phosphopantetheine adenylyltransferase, gene coaD (Csac_1792), UniProt A4XKE2, EC 2.7.7.3
  (R)-4'-phosphopantetheine + ATP + H(+) = 3'-dephospho-CoA + diphosphate [RHEA:19801]
  Cofactors: Mg(2+)
  Location: Cytoplasm
  Function: Reversibly transfers an adenylyl group from ATP to 4'-phosphopantetheine, yielding dephospho-CoA (dPCoA) and pyrophosphate.
  Evidence for the pathway: by sequence model
